Relations of Homo sapiens JPT1P1 in Comparative Toxicogenomics Database, through Pathway Commons

JPT1P1 is affected by gold molecular entity [PMID 34973136]; temozolomide [PMID 31758290].